PTSH-PHOSPHORYLATED (cpd29533) in ModelSEED biochemistry

formula C6H7N3O4PR2, charge -1; SMILES *[NH2+][C@@H](Cc1cncn1P(=O)([O-])[O-])C(*)=O

Synonyms: Hpr-pi-phospho-L-histidines; N(pros)-phospho-L-histidine residue; PTS-I-pi-phospho-L-histidines; Protein-pi-phospho-L-histidines; a [PTS enzyme I]-Npi-phospho-L-histidine; a [protein]-N-phosphohistidine; a [protein]-Npi-phospho-L-histidine; an [HPr protein]-Npi-phospho-L-histidine

MetaCyc Hpr-pi-phospho-L-histidines, PTS-I-pi-phospho-L-histidines, PTSH-PHOSPHORYLATED; ChEBI 64837

Formed in:
- PTSH-MONOMER + PTSI-PHOSPHORYLATED <=> PTSH-PHOSPHORYLATED + PTSI-MONOMER (rxn28785)
- DPG + Protein-Histidines <=> H+ + 3-Phosphoglycerate + PTSH-PHOSPHORYLATED (rxn40975)
- 1,3-Bisphospho-D-glycerate + Protein-Histidines <=> 2 H+ + 3-Phosphoglycerate + PTSH-PHOSPHORYLATED (rxn41589)
- Phosphoenolpyruvate + Protein-Histidines <=> Pyruvate + H+ + PTSH-PHOSPHORYLATED (rxn41956, EC 2.7.3.9)
- DPG + Protein-Histidines <=> PTSH-PHOSPHORYLATED + CPD-16758 (rxn44408)
- ATP + Protein-Histidines <=> ADP + 2 H+ + PTSH-PHOSPHORYLATED (rxn47278, EC 2.7.13.1)
- Protein-Histidines + PTSH-PHOSPHORYLATED <=> Protein-Histidines + PTSH-PHOSPHORYLATED (rxn60738)
Consumed in:
- H+ [inside] + beta-D-Mannose [outside] + PTSH-PHOSPHORYLATED [inside] <=> Protein-Histidines [inside] + beta-D-mannopyranose 6-phosphate [inside] (rxn40943, EC 2.7.1.191)
- H+ [inside] + TRHL [outside] + PTSH-PHOSPHORYLATED [inside] <=> Trehalose 6-phosphate [inside] + Protein-Histidines [inside] (rxn41008, EC 2.7.1.201)
- H+ [inside] + N-Acetylmuramate [outside] + PTSH-PHOSPHORYLATED [inside] <=> N-Acetyl-beta-muramate 6-phosphate [inside] + Protein-Histidines [inside] (rxn41138, EC 2.7.1.192)
- H+ [inside] + Maltose [outside] + PTSH-PHOSPHORYLATED [inside] <=> Protein-Histidines [inside] + CPD-15982 [inside] (rxn41216, EC 2.7.1.208)
- H+ [inside] + beta-Cellobiose [outside] + PTSH-PHOSPHORYLATED [inside] <=> cellobiose 6-phoshate [inside] + Protein-Histidines [inside] (rxn41253, EC 2.7.1.205)
- H+ [inside] + PTSH-PHOSPHORYLATED [inside] + alpha-chitobiose [outside] <=> Protein-Histidines [inside] + alpha-chitobiose 6'-phosphate [inside] (rxn41321, EC 2.7.1.196)
- H+ [inside] + 2-Deoxy-D-glucose [outside] + PTSH-PHOSPHORYLATED [inside] <=> 2-Deoxy-D-glucose 6-phosphate [inside] + Protein-Histidines [inside] (rxn41325, EC 2.7.1.199)
- H+ [inside] + D-Glucose [outside] + PTSH-PHOSPHORYLATED [inside] <=> Aldohexose 6-phosphate [inside] + Protein-Histidines [inside] (rxn41355)
- H+ [inside] + Galactose [outside] + PTSH-PHOSPHORYLATED [inside] <=> 6-Phospho-D-galactose [inside] + Protein-Histidines [inside] (rxn41428, EC 2.7.1.204)
- H+ [inside] + CELB [outside] + PTSH-PHOSPHORYLATED [inside] <=> Protein-Histidines [inside] + CPD-15978 [inside] (rxn41436)
- H+ [inside] + beta-D-fructopyranose [outside] + PTSH-PHOSPHORYLATED [inside] <=> Protein-Histidines [inside] + beta-D-fructopyranose 1-phosphate [inside] (rxn41573, EC 2.7.1.202)
- H+ [inside] + alpha,beta-trehalose [outside] + PTSH-PHOSPHORYLATED [inside] <=> Protein-Histidines [inside] + alpha,beta-D-trehalose 6-phosphate [inside] (rxn41623)
- H+ [inside] + N-acetyl-alpha-D-glucosamine [outside] + PTSH-PHOSPHORYLATED [inside] <=> Protein-Histidines [inside] + N-acetyl-alpha-D-glucosamine 6-phosphate [inside] (rxn41856, EC 2.7.1.193)
- H+ [inside] + Chitobiose [outside] + PTSH-PHOSPHORYLATED [inside] <=> chitobiose-6-phosphate [inside] + Protein-Histidines [inside] (rxn41867)
- H+ [inside] + PTSH-PHOSPHORYLATED [inside] + L-sorbofuranose [outside] <=> Protein-Histidines [inside] + L-sorbofuranse-1-phosphate [inside] (rxn42000, EC 2.7.1.206)
- H+ + Glycerone + PTSH-PHOSPHORYLATED <=> Glycerone-phosphate + PTSH-MONOMER (rxn42033)
- H+ [inside] + D-Fructose [outside] + PTSH-PHOSPHORYLATED [inside] <=> Protein-Histidines [inside] + keto-D-fructose 1-phosphate [inside] (rxn42069)
- H+ [inside] + LACT [outside] + PTSH-PHOSPHORYLATED [inside] <=> Lactose-6-phosphate [inside] + Protein-Histidines [inside] (rxn42399, EC 2.7.1.207)
- H+ [inside] + PTSH-PHOSPHORYLATED [inside] + beta-L-sorbopyranose [outside] <=> Protein-Histidines [inside] + beta-L-sorbopyranose 1-phosphate [inside] (rxn42551)
- D-Glucose [outside] + H+ [inside] + PTSH-PHOSPHORYLATED [inside] <=> D-glucose-6-phosphate [inside] + Protein-Histidines [inside] (rxn42648)
- H+ [inside] + PTSH-PHOSPHORYLATED [inside] + CPD-15990 [outside] <=> Protein-Histidines [inside] + CPD-15991 [inside] (rxn42962)
- H+ [inside] + Glucosaminate [outside] + PTSH-PHOSPHORYLATED [inside] <=> Protein-Histidines [inside] + 6-Phospho-D-glucosaminate [inside] (rxn43038, EC 2.7.1.203)
- H+ [inside] + alpha-D-fructofuranose [outside] + PTSH-PHOSPHORYLATED [inside] <=> Protein-Histidines [inside] + alpha-D-fructofuranose 1-phosphate [inside] (rxn43066)
- H+ [inside] + D-Mannose [outside] + PTSH-PHOSPHORYLATED [inside] <=> Protein-Histidines [inside] + aldehydo-D-mannose 6-phosphate [inside] (rxn43330)
- H+ [inside] + N-Acetyl-D-glucosamine [outside] + PTSH-PHOSPHORYLATED [inside] <=> N-Acetyl-D-glucosamine 6-phosphate [inside] + Protein-Histidines [inside] (rxn43331)
- H+ [inside] + D-Fructose [outside] + PTSH-PHOSPHORYLATED [inside] <=> D-fructose-1-phosphate [inside] + Protein-Histidines [inside] (rxn43567)
- H+ + 2-Phospho-D-glycerate + PTSH-PHOSPHORYLATED <=> DPG + Protein-Histidines (rxn43686)
- H+ [inside] + PTSH-PHOSPHORYLATED [inside] + beta-L-sorbofuranose [outside] <=> Protein-Histidines [inside] + beta-L-sorbofuranose 1-phosphate [inside] (rxn43691)
- H+ [inside] + beta-Lactose [outside] + PTSH-PHOSPHORYLATED [inside] <=> Protein-Histidines [inside] + beta-lactose 6'-phosphate [inside] (rxn43714)
- H+ [inside] + Sucrose [outside] + PTSH-PHOSPHORYLATED [inside] <=> Protein-Histidines [inside] + alpha-D-glucopyranosyl-(1&harr,2)-beta-D-fructofuranoside 6-phosphate [inside] (rxn43742, EC 2.7.1.211)
- H+ [inside] + GLUM [outside] + PTSH-PHOSPHORYLATED [inside] <=> D-Glucosamine phosphate [inside] + Protein-Histidines [inside] (rxn44080)
- H+ [inside] + Dulcose [outside] + PTSH-PHOSPHORYLATED [inside] <=> Galactitol 1-phosphate [inside] + Protein-Histidines [inside] (rxn44152, EC 2.7.1.200)
- H+ [inside] + alpha-Maltose [outside] + PTSH-PHOSPHORYLATED [inside] <=> maltose-6-phosphate [inside] + Protein-Histidines [inside] (rxn44248)
- H+ [inside] + PTSH-PHOSPHORYLATED [inside] + alpha-L-sorbofuranose [outside] <=> Protein-Histidines [inside] + alpha-L-sorbofuranose 1-phosphate [inside] (rxn44266)
- H+ [inside] + PTSH-PHOSPHORYLATED [inside] + L-sorbose [outside] <=> L-Sorbose 1P [inside] + Protein-Histidines [inside] (rxn44723)
- H+ [inside] + D-Mannitol [outside] + PTSH-PHOSPHORYLATED [inside] <=> D-mannitol, 1-(dihydrogenphosphate) [inside] + Protein-Histidines [inside] (rxn44889, EC 2.7.1.197)
- L-Ascorbate [outside] + H+ [inside] + PTSH-PHOSPHORYLATED [inside] <=> L-Ascorbate 6-phosphate [inside] + Protein-Histidines [inside] (rxn44919, EC 2.7.1.194)
- H+ [inside] + Maltose [outside] + PTSH-PHOSPHORYLATED [inside] <=> Protein-Histidines [inside] + beta-maltose 6'-phosphate [inside] (rxn44979)
- H+ [inside] + alpha-D-Galactose [outside] + PTSH-PHOSPHORYLATED [inside] <=> 6-Phospho-D-galactose [inside] + Protein-Histidines [inside] (rxn45446)
- H+ [inside] + beta D-Galactose [outside] + PTSH-PHOSPHORYLATED [inside] <=> Protein-Histidines [inside] + 6-phospho-beta-D-galactose [inside] (rxn45469)
- H+ [inside] + N-Acetyl-beta-D-glucosamine [outside] + PTSH-PHOSPHORYLATED [inside] <=> Protein-Histidines [inside] + N-acetyl-beta-D-glucosamine 6-phosphate [inside] (rxn45606)
- H+ [inside] + MANNOSE [outside] + PTSH-PHOSPHORYLATED [inside] <=> Protein-Histidines [inside] + Mannose-6-phosphate [inside] (rxn45911)
- H+ [inside] + L-Sorbose [outside] + PTSH-PHOSPHORYLATED [inside] <=> Protein-Histidines [inside] + L-sorbopyranose-1-phosphate [inside] (rxn46089)
- H+ [inside] + D-Mannose [outside] + PTSH-PHOSPHORYLATED [inside] <=> D-mannose-6-phosphate [inside] + Protein-Histidines [inside] (rxn46234)
- H+ [inside] + PTSH-PHOSPHORYLATED [inside] + D-Fructopyranose [outside] <=> Fructose 1-phosphate(pyranose) [inside] + Protein-Histidines [inside] (rxn46547)
- H+ [inside] + PTSH-PHOSPHORYLATED [inside] + beta-D-Fructose [outside] <=> D-fructose-1-phosphate [inside] + Protein-Histidines [inside] (rxn46676)
- H+ [inside] + alpha-Cellobiose [outside] + PTSH-PHOSPHORYLATED [inside] <=> Protein-Histidines [inside] + 6-phospho-beta-D-glucosyl-(1,4)-alpha-D-glucose [inside] (rxn47010)
- H2O + H+ + PTSH-PHOSPHORYLATED <=> Phosphate + Protein-Histidines (rxn47157)
- H+ [inside] + Sorbitol [outside] + PTSH-PHOSPHORYLATED [inside] <=> D-glucitol 6-phosphate [inside] + Protein-Histidines [inside] (rxn47348, EC 2.7.1.198)
- H+ [inside] + D-Galactose [outside] + PTSH-PHOSPHORYLATED [inside] <=> 6-Phospho-D-galactose [inside] + Protein-Histidines [inside] (rxn47590)
- H+ [inside] + PTSH-PHOSPHORYLATED [inside] + keto-L-sorbose [outside] <=> L-Sorbose 1P [inside] + Protein-Histidines [inside] (rxn47704)
- H+ [inside] + alpha-D-Mannose [outside] + PTSH-PHOSPHORYLATED [inside] <=> D-mannose-6-phosphate [inside] + Protein-Histidines [inside] (rxn47830)
- H+ [inside] + 2-amino-4-O-(2-amino-2-deoxy-beta-D-glucopyranosyl)-2-deoxy-beta-D-glucopyranose [outside] + PTSH-PHOSPHORYLATED [inside] <=> Protein-Histidines [inside] + CPD-15993 [inside] (rxn47960)
- H+ [inside] + alpha-Mannosylglycerate [outside] + PTSH-PHOSPHORYLATED [inside] <=> 2(alpha-D-Mannosyl-6-phosphate)-D-glycerate [inside] + Protein-Histidines [inside] (rxn48132, EC 2.7.1.195)
- H+ [inside] + Galactose [outside] + PTSH-PHOSPHORYLATED [inside] <=> Protein-Histidines [inside] + aldehydo-D-galactose 6-phosphate [inside] (rxn48145)
- H+ [inside] + D-Glucose [outside] + PTSH-PHOSPHORYLATED [inside] <=> D-glucose-6-phosphate [inside] + Protein-Histidines [inside] (rxn48190)
- H+ [inside] + Salicin [outside] + PTSH-PHOSPHORYLATED [inside] <=> Salicin-6P [inside] + Protein-Histidines [inside] (rxn48223)
- H+ [inside] + alpha-L-Sorbopyranose [outside] + PTSH-PHOSPHORYLATED [inside] <=> Protein-Histidines [inside] + alpha-L-sorbopyranose 1-phosphate [inside] (rxn48323)
- H+ [inside] + D-Tagatose [outside] + PTSH-PHOSPHORYLATED [inside] <=> Protein-Histidines [inside] + alpha-D-tagatopyranose 1-phosphate [inside] (rxn57449)
- H+ + Glycerone + PTSH-PHOSPHORYLATED <=> Glycerone-phosphate + Protein-Histidines (rxn57883)
- H+ [inside] + PTSH-PHOSPHORYLATED [inside] + N6-(D-glucosyl)-L-lysine [outside] <=> Protein-Histidines [inside] + N6-(6-phospho-D-glucosyl)-L-lysine [inside] (rxn58396)
- H+ [inside] + Xylitol [outside] + PTSH-PHOSPHORYLATED [inside] <=> Xylitol 5-phosphate [inside] + Protein-Histidines [inside] (rxn58400)
- H+ [inside] + Ursin [outside] + PTSH-PHOSPHORYLATED [inside] <=> Arbutin-6P [inside] + Protein-Histidines [inside] (rxn58406)
- H+ [inside] + Ribitol [outside] + PTSH-PHOSPHORYLATED [inside] <=> Ribitol 5-phosphate [inside] + Protein-Histidines [inside] (rxn58496)
- H+ [inside] + D-Fructose [outside] + PTSH-PHOSPHORYLATED [inside] <=> Protein-Histidines [inside] + CPD-15709 [inside] (rxn58533)
- H+ [inside] + D-Lyxitol [outside] + PTSH-PHOSPHORYLATED [inside] <=> D-Arabinitol 1-phosphate [inside] + Protein-Histidines [inside] (rxn58563)
- H+ [inside] + fructoselysine [outside] + PTSH-PHOSPHORYLATED [inside] <=> Fructoselysine 6-phosphate [inside] + Protein-Histidines [inside] (rxn58769)